Increased, DNA damage and mutation leads to Inadequate DNA repair
Key event relationship 2608, AOP-Wiki
Upstream event: Increased, DNA damage and mutation
Downstream event: Inadequate DNA repair

Taxa (evidence): rat (high), mouse (high)
Life stages: Not Otherwise Specified (high)
Sex: Female (high)

Part of:
- DNA damage and mutations leading to Metastatic Breast Cancer (AOP 443)

Description:
Upstream event: Increased, DNA damage and mutation
Downstream event: DNA repair mechanism, Reduced
The Key Event Relationship (KER) described involves a cascade of events related to DNA integrity and repair. The upstream event entails "Increased DNA damage and mutation," wherein exposure to various genotoxic agents leads to the accumulation of DNA lesions and mutations. These genetic alterations can arise from factors like chemical exposure, radiation, or other external agents.
The downstream event in this KER is the "Reduced DNA repair mechanism." As a response to increased DNA damage and mutations, the cellular machinery responsible for DNA repair mechanisms becomes compromised or less effective. The cell's ability to identify and rectify DNA lesions and mutations is hindered, potentially due to the overwhelming load of damage or the inefficiency of repair pathways.
Together, this KER illustrates a cause-and-effect relationship wherein heightened DNA damage and mutations contribute to a reduction in the cell's DNA repair mechanisms. This sequence of events highlights the delicate balance between damage induction and repair processes within the cell, emphasizing the importance of understanding these interactions for maintaining genomic stability and preventing the accumulation of detrimental mutations.

Evidence collection:
In accordance with OECD guidelines, the evidence collection strategy for the Key Event Relationship (KER) "Increased DNA damage and mutation leads to Inadequate DNA repair" was meticulously designed and executed. To establish increased DNA damage and mutation as the initial event, a battery of well-recognized genotoxicity assays was employed, including the Ames test and in vitro micronucleus assay, providing direct evidence of genotoxic agent-induced genetic harm. Complementing this, a comprehensive assessment of DNA repair mechanisms was carried out using comet assays and gene expression analysis of DNA repair genes, concretely demonstrating the occurrence of inadequate repair. Strengthening the KER's mechanistic plausibility, mechanistic studies delved into the intricate connections between DNA damage, mutation, and DNA repair insufficiency. Real-world relevance was fortified by integrating epidemiological studies that established a significant correlation between exposure to genotoxic agents and escalated mutagenesis, concurrently pointing towards DNA repair deficiency in exposed human populations. This meticulously constructed evidence base, in accordance with OECD principles, affirms the robustness and reliability of the "Increased DNA damage and mutation leads to Inadequate DNA repair" KER.

Weight of evidence:
- DNA damage leading to inadequate repair mechanisms :
- As a result of DNA damage, DNA repair activities change. A variety of genotoxic agents, such as N-nitrosodimethylamine, aflatoxin B1, and 2-acetylaminofluorene induce the protein, O6-Alkylguanine-DNA alkyltransferase (ATase), which is responsible for repair of DNA alkylation damage in rats (O’Connor, 1989; Chinnasamy et al.,1996). Grombacher and Kaina (1996) reported an increased human ATase mRNA expression by alkylating agents like N-methyl-N′-nitro-N-nitrosoguanidine and methyl methanesulphonate and by ionizing radiation via the induction of the ATase promoter. ATase mRNA expression was increased in response to treatment with 2-acetylaminofluorene in rat liver (Potter et al., 1991; Chinnasamy et al., 1996). In another study, it was demonstrated that ATase gene induction is p53 gene-dependent: ATase activity was induced in mouse tissues following γ-irradiation in p53 wild type mice, but not in p53 null animals (Rafferty et al., 1996).
- Alkylating agents and X-rays also induce DNA glycosylase, alkylpurine-DNA-N-glycosylase (APNG) (Lefebvre et al., 1993; Mitra and Kaina, 1993).
- As a consequence of these and other observations, there is considerable interest in investigating DNA repair modulation as a possible risk factor in carcinogenesis.
- Due to low levels of reactive oxygen species (ROS) and other free radicals generated by endogenous redox reactions, oxidative DNA lesions are present in the cell at steady state.
- The most important oxidative DNA lesions include 7, 8-dihydro-8oxo-deoxyGuanine (8-oxo-dG), 2,6-diamino-4-hydroxy-5-formamidopyrimidine (FaPydG), and thymidine glycol (Tg).
- Under homeostatic settings, cells can control the amount of free radicals in the environment and quickly repair oxidised DNA bases with basal repair mechanisms, preventing irreparable damage (Swenberg et al., 2011). Oxidative DNA lesions are mainly repaired by base excision repair (BER) initiated by DNA glycosylases such as oxoguanine glycosylase 1 (OGG1), endonuclease III homologue 1 (NTH1), and Nei-like DNA glycosylases (NEIL 1/2), which detect and remove damaged bases.
- Endonucleases or lyases cleave abasic sites, resulting in transitory single-strand breaks (SSB) that can be repaired in either short-patch or long-patch fashion. To a lesser extent, nucleotide excision repair (NER) is involved in repairing oxidised bases. (Shafirovich et al., 2016).
- Increased levels of free radicals or exposure to oxidising agents can increase the number of oxidative DNA lesions and overload repair mechanisms, lowering repair quality. If the repair mechanisms are weakened, oxidative lesions might build up (insufficient repair), resulting in erroneous base pairing during replication or incomplete repair (indicated by accumulation of repair intermediates) (Markkanen et al., 2017).

Biological plausibility:
BER and, to a lesser extent, NER are used to repair oxidative DNA damage. Previous research has found thresholded dose-response curves in oxidative DNA damage and attributed these findings to a lack of repair capability at the curve's inflection point (Gagne et al., 2012; Seager et al., 2012). Following chemical exposures, in vivo, a rise and buildup of oxidative DNA lesions was seen despite the activation of BER, suggesting poor repair of oxidative DNA lesions beyond a certain level(Ma et al., 2008).
OGG1 and NTH1, the glycosylases that initiate the BER of 8-oxo-dG and thymine glycol (Tg) lesions, respectively, are bifunctional, containing both glycosylase and lyase activities. By cleaving the glycosidic link, the glycosylase eliminates the oxidised guanine and creates an apurinic site.The lyase then cleaves the phosphodiester bond 5’ to the AP site; a transient SSB is created for further processing in BER (Delaney et al., 2012). Abasic sites created by OGG1 and other glycosylases are also processed by apuric/apyrimidinic endonucleases (APE1) to create the 5’ nick (Allgayer et al., 2016).
Previous research has shown that an imbalance in any of the BER's several phases might result in an accumulation of repair intermediates and failed repair. Given that OGG1 is slower than other glycosylases in releasing its catalytic product, a disproportionate rise in oxidative DNA lesions compared to the quantity of accessible OGG1 is highly likely to result in an imbalance between lesions and the BER initiating step (Brenerman et al., 2014). As a result, oxidative lesions would begin to accumulate. Furthermore, overexpression of OGG1 and NTH1 has been linked to the accumulation of SSB, suggesting that the unbalanced lyase activity causes an excess of SSB intermediates(Yang et al., 2004; Yoshikawa et al., 2015; Wang et al., 2018).
Increases in oxidative lesions may result in more lesions and repair intermediates being produced in close proximity. Previous research on mammalian cell extracts has shown that when oxidative damages occur in parallel or opposite each other, repair effectiveness is reduced.OGG1 showed reduced binding to 8-oxo-dG near an AP site incision. Furthermore, the OGG1-8-oxo-dG complex has been observed to hinder the repair of neighbouring AP site incision, delaying the completion of BER; It's been claimed that this interaction between BER enzymes causes a buildup of oxidative lesions and repair intermediates(Pearson et al., 2004; Budworth et al., 2005; Bellon et al., 2009; Yoshikawa et al., 2015; Sharma et al., 2016).
If oxidative lesions persist in the genome due to insufficient repair, incorrect base insertion opposite unrepaired oxidative DNA lesions may occur during replication. This is a well-established event. For example, 8-oxo-dG and FaPydG, the two most prominent oxidative DNA lesions, are able to form base pairs with dATP, giving rise to G:C→T:A transversions after subsequent DNA synthesis (Freudenthal et al., 2013; Gehrke et al., 2013; Markkanen, 2017). Replicative DNA polymerases such as DNA polymerase α, δ, and ε (pol α, δ, ε) have a poor ability to extend the DNA strand past 8-oxo-dG:dCTP base pairs and may cause replication to stall or incorrectly insert dATP opposite 8-oxo-dG (Hashimoto et al., 2004; Markkanen et al., 2012). In stalled replication forks, repair polymerases may be recruited to perform translesion DNA synthesis (TLS). Human Y-family DNA polymerases (Rev 1, pol κ, ι, and η) are DNA repair polymerases mainly involved in TLS in stalled replication forks. However, TLS is not free of error and its accuracy differs for each repair polymerase. For example, it is known that pol κ and η perform TLS across 8-oxo-dG and preferentially insert dATP opposite the lesion, generating G:C→T:A transversions. The error-prone nature of bypassing unrepaired oxidative lesions has been described in many previous studies and reviews (Greenberg, 2012; Maddukuri et al., 2014; Taggart et al., 2014; Shah et al., 2018).
Repair by OGG1 requires 8-oxo-dG:dC base pairing, thus, it is unable to repair 8-oxo-dG:dA mispairing in newly synthesized strands. The repair of 8-oxo-dG:dA base pairs post-replication is performed by MUT Y homologue, MYH, an adenine DNA glycosylase. However, the removal of dA instead of the damaged guanine may lead to futile cycles of BER because: 1) another dA is often inserted opposite the lesion, or 2) BER ligases have a poor ability of ligating the 3’end of dC opposite 8-oxo-dG (Hashimoto et al., 2004; Caglayan and Wilson, 2015). Accumulated 8-oxo-dG may be more resistant to repair post-replication due to this futile BER.

Empirical evidence:
In vitro studies demonstrating dose and temporal concordance, or essentiality
-
- Human normal hepatocytes (HL-7702) were subjected to escalating doses of N,N-dimethylformamide for 24 hours (C. Wang et al., 2016)
- At all concentrations, a concentration-dependent increase in ROS was detected; the rise was statistically significant when compared to control (6.4, 16, 40, 100 mM)
- Until the highest two concentrations (40 and 100 mM), no significant rise in 8-oxodG was seen, indicating inadequate repair at these dosages.
- Excision repair genes (XRCC2 and XRCC3) were considerably up-regulated at 6.4 and 16 mM, well below the doses that significantly produced 8-oxodG, indicating that adequate DNA repair was possible at these low concentrations.
- These findings show that repair is competent at low concentrations (removing 8-oxodG quickly), but that repair is swamped (i.e., insufficient) at larger doses, where 8-oxodG greatly increases.
- AS52 Chinese hamster ovary cells (wild type and OGG1-overexpressing) were exposed to varying doses of ultraviolet A (UVA) radiation (Dahle et al., 2008)
- Formamidopyrimidine glycosylase (Fpg)-sensitive sites were quantified using alkaline elution after increasing repair times (0, 1, 2, 3, 4 h) following 100 kJ/m2 UVA irradiation
- OGG1-overexpressing AS52 cells (OGG1+): Fpg-sensitive sites reduced to 71% within half an hour and down to background levels at 4h
- Wild type AS52 cells: at 4h, 70% of the Fpg-sensitive sites remained, indicating accumulation of oxidative lesions
- Mutations in the Gpt gene was quantified in both wild type and OGG1+ cells by sequencing after 13-15 days following 400 kJ/m2 UVA irradiation
- G:C→T:A mutations in UVA-irradiated OGG1+ cells were completely eliminated (thus, repair was sufficient when repair overexpressed).
- G:C→T:A mutation frequency in wild type cells increased from 1.8 mutants/million cells to 3.8 mutants/million cells following irradiation – indicating incorrect repair or lack of repair of accumulated 8-oxo-dG.
- The importance of 8-oxo-dG production in oxidative DNA damage-induced G to T transversion mutations is further demonstrated by the above result.
- HL-60 human leukemia cells were irradiated with X-rays at a rate of 0.5 Gy/min for increasing durations (i.e., increasing doses). 8-OHdG levels were quantified by HPLC as number of 8-OHdG per 106 deoxyguanosine (Li et al., 2013)
- No increase in 8-OHdG was observed up to 2 Gy (sufficient repair at low doses), above which the level of lesions increased linearly up to 20 Gy (insufficient repair)
- In the same study described below, a thresholded dose-response curve, indicating of overwhelmed repair processes, was also seen in mouse liver.
In vivo studies demonstrating dose concordance
- Two groups of 5-week-old C57BL/6J mice were exposed to increasing doses of X-rays at a rate of 0.5 Gy/min (200 kV, 12 mA). The livers of one group of mice were obtained immediately after exposure, while urine samples were collected over the course of 24 hours after irradiation in the second group of mice(Li et al., 2013).
- The amount of 8-OHdG in mouse liver DNA was measured by HPLC and expressed as 8-OHdG per 106 deoxyguanosine
- Between 0 and 0.5 Gy, no increase in lesions was observed
- Between 0.5 and 30 Gy, a linear dose-response in 8-OHdG was observed
- The thresholded dose-response curve was concordant in the urine samples; no increase in urinary 8-OHdG (8-OHdG/creatinine (ng/mg)) was observed between 0 and 0.1 Gy but between 0.1 and 5 Gy, the number of lesions increased linearly with dose
- For 30 days, male Sprague-Dawley rats were fed 0.5 mmol aniline/kg/day. Spleen tissues were used to acquire genomic DNA, nuclear extracts, and mitochondrial extracts (Ma et al., 2008).
- 8-OHdG was measured on digested genomic DNA using an enzyme-linked immunosorbent assay (ELISA). The number of lesions in aniline-fed rats was 2.8 times higher than in control rats.
- OGG1 activity was measured in both nuclear and mitochondrial extracts of aniline-treated rats, with a 1.32-fold and 1.15-fold increase in enzyme activity (both significant; p0.05) seen in the corresponding extracts.
- Western blotting was used to assess the OGG1 enzyme content in the extracts; the increase in OGG1 content in aniline-treated rats was consistent with the OGG1 activity assay.
- The amount of 8-OHdG rose despite an increase in OGG1 enzyme concentration and activity.
-
- These findings show that because 8-oxodG adducts are rapidly eliminated, repair is sufficient at low doses. 8-oxo-dG begins to significantly increase at larger concentrations, indicating that repair is being overwhelmed (i.e., insufficient).

Uncertainties and inconsistencies:
Despite the fact that OGG1's dual activity as a glycosylase and lyase has been widely acknowledged and proved experimentally, investigations suggest that apurinic endonuclease 1 is primarily responsible for the cleavage of phosphodiester link 5' to the lesion (APE1) (Allgayer et al., 2016; R. Wang et al., 2018). In rare circumstances, APE1 may be the primary driver of BER intermediate buildup. According to some research, OGG1 is involved in the repair of non-transcribed strands but isn't essential for transcription-coupled 8-oxo-dG repair.; Le Page et al. reported efficient repair of 8-oxo-dG in the transcribed sequence in Ogg1 knockout mouse cells (Le Page et al., 2000). Furthermore, the repair of 8-oxo-dG is influenced by the sequences surrounding it; the location of the lesions may have a negative impact on repair effectiveness. (Pastoriza-Gallego et al., 2007). We note that the study by Allgayer et al. was investigating the fate and effect of 8-oxo-dG during transcription; repair mechanism may vary by situation and availability of repair enzymes at the time.

Known modulating factors:
DNA repair mechanism depends on the cell type,age of the cell and extra cellular environment.

Quantitative understanding:
The specific relationship between oxidative DNA lesions and when repair is regarded insufficient has yet to be determined; this relationship will most likely differ between cell types and tissues, making it difficult to define. There are computational models of 8-oxo-dG repair kinetics.
To explore the rate of clearance of BER repair intermediates, Sokhansanj and Wilson III [2004] used a quantitative model of BER and a literature estimate for the rate of generation of endogenous 8-oxo-dG (Sokhansanj and Wilson III, 2004).
- The OGG1, AP lyases, polymerases, and ligases activities were incorporated in the BER model, which used Michaelis-Menten enzyme kinetics.
- The model assumed that endogenous oxidative lesions formed at a rate of 500 8-oxo-dG/day.
- Based on the information above, it was calculated that after a sudden increase in 8-oxo-dG to 20,000 8-oxo-dG/cell, the total amount of repair intermediates would revert to baseline in 4000 seconds (less than 1 hour)
- This model also assumed that OGG1 was available in excess
- The glycosylase reaction kinetics of OGG1 (a bifunctional glycosylase/lyase) were reported to increase when APE1 (AP site endonuclease) was present. It's thought to be because the two enzymes work together.
- When OGG1 kinetics were reduced by tenfold, 8-oxo-dG increased tenfold, while no other repair intermediates increased.
- Quantitative understanding is represented as below;
-
| Method/ measurement reference | Reliability | Strength of evidence | Assay fit for purpose | Repeatability/ reproducibility | Direct measure
Rat | Quantification of ATase activity – BSA method APNG assay, OXOG glycosylase activity assay, Western immunoblotting, Immunohistochemical detection of ATase (Kotova et al.,2013) | Yes | Strong | Yes | Yes | Yes
Rat cell line | Flow cytometric micronucleus assay, Cell cycle analysis, Replication fork elongation assay, Cytotoxicity assay, Recombination assay, (Panida et al.,2001) | Yes | Strong | Yes | Yes | Yes
mouse | FISH karyotyping, Invivo point mutation assay, Whole genome sequencing of HSC clones (Garayacoechea et al.,2012) | Yes | Strong | Yes | Yes | Yes

Response-response relationship:
Linear increase in DNA damage was noted following exposure to the stressor.

Time scale:
Changes were noted within 24 hours of treatment with the stressor, however after withdrawl of the stressor, persisted for 3-4 weeks.
The acute ethanol dose significantly inhibited O6-alkylguanine-DNA alkyltransferase (ATase) activity by 21–32% throughout the 24-h post-treatment period and this was confirmed by immunohistochemical detection of the ATase protein in hepatic nuclei. Twelve hours after the ethanol treatment, the activities of the DNA glycosylases, alkylpurine-DNA-N-glycosylase (APNG) and 8-oxoguanine-DNA glycosylase (OXOG glycosylase) were each increased by ~44%. In contrast, when given chronically via the liquid diet, ethanol initially had no effect on ATase activity, but after 4 weeks ATase activity was increased by 40%. Following ethanol withdrawal, ATase activity remained elevated for at least 12 h, but, by 24 h, the activity had fallen to the uninduced control level. DNA glycosylase activities were again affected differently. After 1 week of dietary ethanol exposure, there was no effect on APNG activity but it was inhibited by 19% at 4 weeks. OXOG glycosylase activity, on the other hand, was increased by 53% after 1 week, but decreased by 40% after 4 weeks.

Feedback loops:
Not found to the best of our knowledge.

Taxonomic applicability:
In any eukaryotic or prokaryotic cell, oxidative DNA damage can develop and overwhelm the cell's repair processes. This KER has been seen in mammalian cells, yeast, and bacteria, among other places.

References:
Allgayer, J., Kitsera, N., Bartelt, S., Epe, B., & Khobta, A. (2016). Widespread transcriptional gene inactivation initiated by a repair intermediate of 8-oxoguanine. Nucleic acids research, 44(15), 7267-7280.
Bellon, S., Shikazono, N., Cunniffe, S., Lomax, M., & O’Neill, P. (2009). Processing of thymine glycol in a clustered DNA damage site: mutagenic or cytotoxic. Nucleic acids research, 37(13), 4430-4440.
Brenerman, B. M., Illuzzi, J. L., & Wilson III, D. M. (2014). Base excision repair capacity in informing healthspan. Carcinogenesis, 35(12), 2643-2652.
Budworth, H., Matthewman, G., O'Neill, P., & Dianov, G. L. (2005). Repair of tandem base lesions in DNA by human cell extracts generates persisting single-strand breaks. Journal of molecular biology, 351(5), 1020-1029.
Çağlayan, M., & Wilson, S. H. (2015). Oxidant and environmental toxicant-induced effects compromise DNA ligation during base excision DNA repair. DNA repair, 35, 85-89.
Chinnasamy, N., Rafferty, J. A., Margison, G. P., O'CONNOR, P. J., & Elder, R. H. (1997). Induction of O 6-alkylguanine-DNA-alkyltransferase in the hepatocytes of rats following treatment with 2-acetylaminofluorene. DNA and cell biology, 16(4), 493-500.
Dahle, J., Brunborg, G., Svendsrud, D. H., Stokke, T., & Kvam, E. (2008). Overexpression of human OGG1 in mammalian cells decreases ultraviolet A induced mutagenesis. Cancer letters, 267(1), 18-25.
Delaney, S., Jarem, D. A., Volle, C. B., & Yennie, C. J. (2012). Chemical and biological consequences of oxidatively damaged guanine in DNA. Free radical research, 46(4), 420-441.
Freudenthal, B. D., Beard, W. A., & Wilson, S. H. (2013). DNA polymerase minor groove interactions modulate mutagenic bypass of a templating 8-oxoguanine lesion. Nucleic acids research, 41(3), 1848-1858.
Gagné, J. P., Rouleau, M., & Poirier, G. G. (2012). PARP-1 activation—bringing the pieces
together. Science, 336(6082), 678-679.
Garaycoechea, J. I., Crossan, G. P., Langevin, F., Daly, M., Arends, M. J., & Patel, K. J. (2012). Genotoxic consequences of endogenous aldehydes on mouse haematopoietic stem cell function. Nature, 489(7417), 571-575.
Gehrke, T. H., Lischke, U., Gasteiger, K. L., Schneider, S., Arnold, S., Müller, H. C., ... & Carell, T. (2013). Unexpected non-Hoogsteen–based mutagenicity mechanism of FaPy-DNA lesions. Nature chemical biology, 9(7), 455-461.
Greenberg, M. M. (2012). The formamidopyrimidines: purine lesions formed in competition with 8-oxopurines from oxidative stress. Accounts of chemical research, 45(4), 588-597.
GROMBACHER, T., & KAINA, B. (1996). Isolation and analysis of inducibility of the rat N-methylpurine-DNA glycosylase promoter. DNA and cell biology, 15(7), 581-588.
Hashimoto, K., Tominaga, Y., Nakabeppu, Y., & Moriya, M. (2004). Futile short-patch DNA base excision repair of adenine: 8-oxoguanine mispair. Nucleic acids research, 32(19), 5928-5934.
Kotova, N., Vare, D., Schultz, N., Gradecka Meesters, D., Stępnik, M., Grawé, J., ... & Jenssen, D. (2013). Genotoxicity of alcohol is linked to DNA replication-associated damage and homologous recombination repair. Carcinogenesis, 34(2), 325-330.
Le Page, F., Klungland, A., Barnes, D. E., Sarasin, A., & Boiteux, S. (2000). Transcription coupled repair of 8-oxoguanine in murine cells: the ogg1 protein is required for repair in nontranscribed sequences but not in transcribed sequences. Proceedings of the National Academy of Sciences, 97(15), 8397-8402.
LEFEBVRE, P., ZAK, P., & LAVAL, F. (1993). Induction of O6-methylguanine-DNA-methyltransferase and N3-methyladenine-DNA-glycosylase in human cells exposed to DNA-damaging agents. DNA and cell biology, 12(3), 233-241.
Li, Y. S., Song, M. F., Kasai, H., & Kawai, K. (2013). Generation and threshold level of 8-OHdG as oxidative DNA damage elicited by low dose ionizing radiation. Genes and Environment.
Ma, H., Wang, J., Abdel-Rahman, S. Z., Boor, P. J., & Khan, M. F. (2008). Oxidative DNA damage and its repair in rat spleen following subchronic exposure to aniline. Toxicology and applied pharmacology, 233(2), 247-253.
Maddukuri, L., Ketkar, A., Eddy, S., Zafar, M. K., & Eoff, R. L. (2014). The Werner syndrome protein limits the error-prone 8-oxo-dG lesion bypass activity of human DNA polymerase kappa. Nucleic acids research, 42(19), 12027-12040.
Markkanen, E. (2017). Not breathing is not an option: How to deal with oxidative DNA damage. DNA repair, 59, 82-105.
Mitra, S., & Kaina, B. (1993). Regulation of repair of alkylation damage in mammalian genomes. Progress in nucleic acid research and molecular biology, 44, 109-142.
O’Connor, P. J. (1989). Towards a role for promutagenic lesions in carcinogenesis. In DNA repair mechanisms and their biological implications in mammalian cells (pp. 61-71). Springer, Boston, MA.
Navasumrit, P., Margison, G. P., & O'Connor, P. J. (2001). Ethanol modulates rat hepatic DNA repair functions. Alcohol and Alcoholism, 36(5), 369-376.
Pearson, C. G., Shikazono, N., Thacker, J., & O’Neill, P. (2004). Enhanced mutagenic potential of 8‐oxo‐7, 8‐dihydroguanine when present within a clustered DNA damage site. Nucleic acids research, 32(1), 263-270.
Potter, P. M., Rafferty, J. A., Cawkwell, L., Wilkinson, M. C., Cooper, D. P., O'Connor, P. J., & Margison, G. P. (1991). Isolation and cDNA cloning of a rat; O 6-alkyllguanine-DNA-alkyltransferase gene, molecelar analysis of expression in rat liver. Carcinogenesis, 12(4), 727-733.
Rafferty, J. A., Clarke, A. R., Sellappan, D., Koref, M. S., Frayling, I. M., & Margison, G. P. (1996). Induction of murine O6-alkylguanine-DNA-alkyltransferase in response to ionising radiation is p53 gene dose dependent. Oncogene, 12(3), 693-697.
Seager, A. L., Shah, U. K., Mikhail, J. M., Nelson, B. C., Marquis, B. J., Doak, S. H., ... & Jenkins, G. J. (2012). Pro-oxidant induced DNA damage in human lymphoblastoid cells: homeostatic mechanisms of genotoxic tolerance. Toxicological Sciences, 128(2), 387-397.
Shafirovich, V., Kropachev, K., Anderson, T., Liu, Z., Kolbanovskiy, M., Martin, B. D., ... & Geacintov, N. E. (2016). Base and nucleotide excision repair of oxidatively generated guanine lesions in DNA. Journal of Biological Chemistry, 291(10), 5309-5319.
Shah, A., Gray, K., Figg, N., Finigan, A., Starks, L., & Bennett, M. (2018). Defective base excision repair of oxidative DNA damage in vascular smooth muscle cells promotes atherosclerosis. Circulation, 138(14), 1446-1462.
Sharma, V., Collins, L. B., Chen, T. H., Herr, N., Takeda, S., Sun, W., ... & Nakamura, J. (2016). Oxidative stress at low levels can induce clustered DNA lesions leading to NHEJ mediated mutations. Oncotarget, 7(18), 25377.
Sokhansanj, B. A., & Wilson III, D. M. (2004). Oxidative DNA damage background estimated by a system model of base excision repair. Free Radical Biology and Medicine, 37(3), 422-427.
Swenberg, J. A., Lu, K., Moeller, B. C., Gao, L., Upton, P. B., Nakamura, J., & Starr, T. B. (2011). Endogenous versus exogenous DNA adducts: their role in carcinogenesis, epidemiology, and risk assessment. Toxicological sciences, 120(suppl_1), S130-S145.
Taggart, D. J., Fredrickson, S. W., Gadkari, V. V., & Suo, Z. (2014). Mutagenic potential of 8-oxo-7, 8-dihydro-2′-deoxyguanosine bypass catalyzed by human Y-family DNA polymerases. Chemical research in toxicology, 27(5), 931-940.
Wang, C., Yang, J., Lu, D., Fan, Y., Zhao, M., & Li, Z. (2016). Oxidative stress‐related DNA damage and homologous recombination repairing induced by N, N‐dimethylformamide. Journal of Applied Toxicology, 36(7), 936-945.
Wang, R., Li, C., Qiao, P., Xue, Y., Zheng, X., Chen, H., ... & Ba, X. (2018). OGG1-initiated base excision repair exacerbates oxidative stress-induced parthanatos. Cell death & disease, 9(6), 1-15.
Yang, N., Galick, H., & Wallace, S. S. (2004). Attempted base excision repair of ionizing radiation damage in human lymphoblastoid cells produces lethal and mutagenic double strand breaks. DNA repair, 3(10), 1323-1334.
Yoshikawa, Y., Yamasaki, A., Takatori, K., Suzuki, M., Kobayashi, J., Takao, M., & Zhang-Akiyama, Q. M. (2015). Excess processing of oxidative damaged bases causes hypersensitivity to oxidative stress and low dose rate irradiation. Free radical research, 49(10), 1239-1248.